MNXR202807: geranylfarnesyl-diphosphate diphosphate-lyase (cyclizing, somaliensene A-forming)

Reaction: somaliensene A + diphosphate = (2E,6E,10E,14E)-geranylfarnesyl diphosphate
Mass and charge balanced.
Compounds:
- somaliensene A (MNXM1131285; chebi:209271), C25H40, charge 0, SMILES CC(C)=CCC/C(C)=C/CC/C(C)=C/CC[C@]1(C)[C@H]2CC=C(C)[C@@H]1C2
- diphosphate (MNXM11; chebi:33019), HO7P2, charge -3, SMILES [H]OP(=O)([O-])OP(=O)([O-])[O-]
- (2E,6E,10E,14E)-geranylfarnesyl diphosphate (MNXM732668; chebi:57907), C25H41O7P2, charge -3, SMILES CC(C)=CCC/C(C)=C/CC/C(C)=C/CC/C(C)=C/CC/C(C)=C/COP(=O)([O-])OP(=O)([O-])[O-]
EC numbers: 4.2.3.216 (somaliensene A synthase)

The same reaction in each source database:
- KEGG R13231 (geranylfarnesyl-diphosphate diphosphate-lyase (cyclizing, somaliensene A-forming)): all-trans-Pentaprenyl diphosphate <=> Somaliensene A + Diphosphate
- Rhea 78279: (2E,6E,10E,14E)-geranylfarnesyl diphosphate = somaliensene A + diphosphate
